Ligand: FGF12
Organism: Homo sapiens
Protein name: Fibroblast growth factor 12

Receptors in cell-cell communication lists:
1. FGFR1 (Fibroblast growth factor receptor 1): listed by CellTalkDB, EMBRACE (via LIANA), LIANA consensus, LRdb, NicheNet v1, NicheNet v2, OmniPath ligrecextra, Pavlicev 2017, Ramilowski 2015, iTALK; putative; growth factor; PMID 16597617
2. FGFR2 (Fibroblast growth factor receptor 2): listed by CellTalkDB, EMBRACE (via LIANA), LIANA consensus, LRdb, NicheNet v1, NicheNet v2, OmniPath ligrecextra, Pavlicev 2017, Ramilowski 2015, iTALK; putative; growth factor; PMID 16597617
3. FGFR3 (Fibroblast growth factor receptor 3): listed by CellTalkDB, EMBRACE (via LIANA), LRdb, NicheNet v1, NicheNet v2, OmniPath ligrecextra, Pavlicev 2017, Ramilowski 2015, iTALK; putative; growth factor; PMID 16597617
4. FGFR4 (Fibroblast growth factor receptor 4): listed by CellTalkDB, EMBRACE (via LIANA), LRdb, NicheNet v1, NicheNet v2, OmniPath ligrecextra, Pavlicev 2017, Ramilowski 2015, iTALK; putative; growth factor; PMID 16597617
5. SCN10A (Sodium channel protein type 10 subunit alpha): listed by NicheNet v2
6. SCN11A (Sodium channel protein type 11 subunit alpha): listed by NicheNet v2
7. SCN1A (Sodium channel protein type 1 subunit alpha): listed by NicheNet v2
8. SCN2A (Sodium channel protein type 2 subunit alpha): listed by NicheNet v2
9. SCN3A (Sodium channel protein type 3 subunit alpha): listed by NicheNet v2
10. SCN4A (Sodium channel protein type 4 subunit alpha): listed by NicheNet v2
11. SCN5A (Sodium channel protein type 5 subunit alpha): listed by NicheNet v2
12. SCN8A (Sodium channel protein type 8 subunit alpha): listed by NicheNet v2
13. SCN9A (Sodium channel protein type 9 subunit alpha): listed by NicheNet v2